Pathway: protoheme biosynthesis
Organism: Bacillus licheniformis (strain ATCC 14580 / DSM 13 / JCM 2505 / CCUG 7422 / NBRC 12200 / NCIMB 9375 / NCTC 10341 / NRRL NRS-1264 / Gibson 46)

Class: Porphyrin-containing compound metabolism

Member: Coproheme decarboxylase, gene chdC (BLi03998), UniProt Q65DQ3, EC 1.3.98.5
  Fe-coproporphyrin III + 2 H2O2 + 2 H(+) => heme b + 2 CO2 + 4 H2O [RHEA:56516]
  Fe-coproporphyrin III + H2O2 + H(+) => harderoheme III + CO2 + 2 H2O [RHEA:57940]
  harderoheme III + H2O2 + H(+) => heme b + CO2 + 2 H2O [RHEA:57944]
  Cofactors: Fe-coproporphyrin III
  Function: Involved in coproporphyrin-dependent heme b biosynthesis. Catalyzes the decarboxylation of Fe-coproporphyrin III (coproheme) to heme b (protoheme IX), the last step of the pathway. The reaction occurs in a stepwise manner with a three-propionate intermediate.
  Evidence for the pathway: by sequence model
